Organism: Pseudomonas aeruginosa PAO1
Location: Periplasmic
General function: bacterial-type flagellum assembly, bacterial-type flagellum organization, bacterial-type flagellum-dependent cell motility, movement of cell or subcellular component

Protein: flagellar basal-body rod protein FlgF (flgF, PA1081)